Mapk9 (mitogen-activated protein kinase 9)
Rattus norvegicus, PhosphoSitePlus kinase-substrate dataset

Notation: residue and position, then seven residues on each side, with modifiable residues in lower case

Substrates (6):
- Bnip3 (BCL2 interacting protein 3): T66 DsPPRSQtPQDTNRA in BNIP3 (in vivo, human kinase); S60 SKSSHCDsPPRSQtP in BNIP3 (in vivo, human kinase)
- Ctnnd2 (catenin delta 2): S444 RTSTAPSsPGVDSVP (in vivo)
- Gorasp1 (golgi reassembly stacking protein 1): S277 EQLPGPGsPGHGTAD (in vivo and in vitro, human kinase)
- Hes1 (hes family bHLH transcription factor 1): S263 SVGPNAVsPSSGSSL (in vitro, human kinase)
- Nr3c1 (nuclear receptor subfamily 3, group C, member 1): S246 LIDENLLsPLAGEDD in GCR (in vitro, human kinase)
- Sh3bp5 (SH3-domain binding protein 5): S353 PGSLDLPsPVSLSEF (in vitro, human kinase)
